A lipid-related gene of Macaca mulatta (LIPID MAPS Proteome Database).

KEGG pathways: Glycosaminoglycan biosynthesis - heparan sulfate / heparin
GO function: heparan sulfate 2-O-sulfotransferase activity (IEA)
GO process: heparan sulfate proteoglycan biosynthetic process, polysaccharide chain biosynthetic process (IEA); heparin metabolic process (IEA); ureteric bud formation (IEA)
GO component: integral component of membrane (IEA)
Domains: Heparan sulphate 2-O-sulfotransferase; P-loop containing nucleoside triphosphate hydrolase; Sulfotransferase

Name of this entry: HS2ST1, heparan sulfate 2-O-sulfotransferase 1 (Macaca mulatta).